Pathway: biotin biosynthesis
Organism: Shewanella frigidimarina (strain NCIMB 400)

Class: Cofactor biosynthesis

Sub-pathway: biotin from 7,8-diaminononanoate
Step 2 of 2: Biotin synthase, gene bioB (Sfri_1475), UniProt Q084I8, EC 2.8.1.6
  (4R,5S)-dethiobiotin + (sulfur carrier)-SH + 2 reduced [2Fe-2S]-[ferredoxin] + 2 S-adenosyl-L-methionine = (sulfur carrier)-H + biotin + 2 5'-deoxyadenosine + 2 L-methionine + 2 oxidized [2Fe-2S]-[ferredoxin] [RHEA:22060]
  Cofactors: [4Fe-4S] cluster, [2Fe-2S] cluster
  Function: Catalyzes the conversion of dethiobiotin (DTB) to biotin by the insertion of a sulfur atom into dethiobiotin via a radical-based mechanism.
  Evidence for the pathway: by sequence model
